One subsystem of Canto-Encalada2022-FBA of simultaneous degradation of ammonia and pollutants (BioModels BIOMD0000001061), a genome-scale metabolic model of Nitrosomonas europaea: 5 reactions and 9 genes.
The model assigns no subsystems; reactions are grouped by the KEGG pathway of their KEGG reaction, so a group may be only a fragment of its pathway.

- Acetyl-CoA + L-Serine <-> O-Acetyl-L-serine + CoA in the cytosol. Serine O-acetyltransferase (EC 2.3.1.30), encoded by ALW85_RS03030 or ALW85_RS08825.
- O-Acetyl-L-serine + Hydrogen sulfide -> Acetate + L-Cysteine + H+ in the cytosol. Cysteine synthase (EC 2.5.1.47, 2.5.1.65), encoded by ALW85_RS07550.
- Reduced thioredoxin + 3'-Phosphoadenylyl sulfate -> 2 H+ + Sulfite + Oxidized thioredoxin + Adenosine 3',5'-bisphosphate in the cytosol. Phosphoadenylyl-sulfate reductase (thioredoxin) (EC 1.8.4.8), encoded by ALW85_RS04475 and ALW85_RS05390.
- 5 H+ + 3 NADPH + Sulfite -> 3 H2O + Hydrogen sulfide + 3 NADP+ in the cytosol. Sulfite reductase (NADPH2) (EC 1.8.1.2), encoded by ALW85_RS04460 and ALW85_RS04465.
- Hydrogen sulfide + O-Succinyl-L-homoserine <-> H+ + L-Homocysteine + Succinate in the cytosol. O-succinylhomoserine lyase (H2S) (EC 2.5.1.-, 2.5.1.48), encoded by ALW85_RS03655 or ALW85_RS08835.

Subsystem: Sulfur metabolism